Arhgap31 (Rho GTPase activating protein 31)
Mus musculus, PhosphoSitePlus regulatory sites

Protein type: GAP; GAP, Rac/Rho
UniProt: A6X8Z5

Modified sites with a known effect (1):
- T776 phosphorylation: TPAPPPPtPLEEEPE | function: activity, inhibited | process: transcription, altered | note: increases CdGAP expression | PMID 16024771; 17158447; 20728428
